Urethane (part 1 of 2)
Homo sapiens, Comparative Toxicogenomics Database, MeSH D014520

Urethane results in decreased expression of mRNA:
- A1CF, AADAC, AARSD1, AASDH, LMTK1, ABCB10, ABCB6, ABCC11, ABCC2, ABCC3, ABCC6, ABCE1, ABCG2, ABCG5, ABCG8, ABHD16B, ABR, ABRACL, ACAA2, ACACA, ACAD10, ACAD11, ACADS, ACAT1, ACAT2, ACBD4, ACOT1, ACOT11, ACOT13, ACOT2, ACSF2, ACSL4, ACSL6, ACSM2A, ACSM2B, ACSS1, ACSS2, ACSS3, ACTA1, ACTA2, ACTL6A, ACTMAP, ACTR10, ACY1, ACY3, ADAMTS6, ADAT2, ADCY7, ADGRD1, ADGRF3, ADGRG3, ADGRV1, ADH4, ADH5, ADH6, ADISSP, ADO, ADORA2A, ADRA1D, ADRA2C, ADSS1, ADSS2, AEN, AFG1L, AGMAT, AGPAT2, AGPAT5, AGTRAP, AGXT, AHCYL1, AIF1L, AIFM2, AIFM3, AJUBA, AK4, AKAP1, AKAP11, AKAP19, AKR1A1, AKR1B10, AKR1B15, AKR1C1, AKR1C2, AKR1C3, AKR1C4, AKR1D1, AKR1E2, ALDH18A1, ALDH1A1, ALDH1B1, ALDH3A1, ALDH3B1, ALDH6A1, ALDH8A1, ALG1, ALG14, ALG1L1P, ALG8, ALKBH4, ALKBH6, ALKBH8, ALLC, ALPK2, AMDHD2, AMER1, AMIGO1, AMT, ANAPC7, ANG, ANGPTL1, ANGPTL2, ANGPTL6, ANGPTL8, ANKEF1, ANKRD1, ANKRD18A, ANKRD36C, ANKRD46, ANKRD55, ANKRD65, ANKS4B, ANO3, ANO9, ANP32A, ANP32CP, ANP32E, ANTKMT, ANTXR1, ANXA2, ANXA3, ANXA4, ANXA6, ANXA9, AOX1, AP1M2, AP3B2, AP5B1, APEH, APH1B, APOA4, APOA5, APOBEC3A, APOBEC3B, APOBEC3C, APOBEC3D, APOBEC3F, APOC1, APOC3, APOF, APOL1 (PMID 28818685)
- APOL2, APOL3, APRT, ARAP1, ARFRP1, ARG1, ARGLU1, ARHGAP40, ARHGAP45, ARHGEF16, ARHGEF17, ARHGEF19, ARHGEF28, ARHGEF40, ARLN, ARMC5, ARMCX5, ARPIN, ARSI, ART4, AS3MT, ASB2, ASB4, ASB9, ASPDH, ASPSCR1, ATAD2, ATAD3A, ATF7IP, ATG16L2, ATIC, ATP2B2, ATP5MC1, ATP5MF, ATP5PF, ATP6V0E2, ATP8B4, ATPAF1, ATR, ATRIP, ATXN10, ATXN7L1, ATXN7L3B, AXL, B4GALNT4, B4GALT2, B9D1, BAAT, BACH2, BAIAP2L2, BATF, BBOF1, BBS10, BCAN, BCAT1, BCCIP, BCKDHB, BCKDK, BCL2L13, BCL3, BCL9L, BDH1, BDH2, BEND3, BEST4, BHLHA15, BHLHE40, BLOC1S4, BLVRA, BMF, BMP4, BOK, BOLA1, BORCS6, BORCS7, BRCA1, BRCC3, BABAM2, BRIX1, BRSK2, BTF3L4, BYSL, C11orf24, C11orf68, C11orf71, C11orf96, C12orf60, C12orf76, C17orf100, C19orf44, C1GALT1C1, C1GALT1C1L, C1orf116, C1orf122, C1QBP, C1QTNF3, C1RL, C20orf96, C21orf58, C2orf72, DEMA1, MISO1, C3orf70, C5orf24, C6orf120, C6orf132, C6orf47, C7orf25, C8A, C8G, C8orf44, C8orf58, CAB39L, CACNB4, CALML4, CAMK2B, CAP2, CAPG, CAPN9, CARD6, CARD9, CARNMT1, CASKIN2, CASP1, CASS4, CATSPER2, CAVIN2, CBX5, CBX6, CBX7, CBY1, CC2D2A, CCDC106, CCDC121, CCDC125, CCDC142, CCDC15, CCDC154, CCDC162P, CCDC170, CCDC18, CCDC180, CCDC183, CCDC24, CCDC25, CCDC39, WASHC3, CCDC57, CCDC61, CCDC66 (PMID 28818685)
- CCDC71, CCDC86, CCDC87, CCDC90B, CCDC9B, CCN1, CCR6, CCR7, CD14, CD19, CD22, CD36, CDC42BPG, CDC45, CDCA3, CDCA7, CDCA7L, CDH1, CDH15, CDH4, CDHR3, CDK1, CDK10, CDK4, CDK5RAP2, CDK9, CDKL1, CEBPA, CELSR1, CEMP1, CENPB, CENPBD1P, CENPI, CENPK, CENPM, CENPS-CORT, CEP41, CETN2, CFAP43, CFAP92, CFAP97, CHAC2, CHCHD10, CHCHD4, CHCHD6, CHD1L, CHDH, CHML, CHN1, CHST13, CHST14, CHST15, CHST9, CHURC1, CIAO2A, CIP2A, CIPC, CISD1, CISD3, CITED4, CKAP4, CLBA1, CLDN14, CLDN2, CLDN5, CLDN6, CLIC3, CLIP3, IFT38, CLYBL, CMAS, CMBL, CMC1, CMPK1, CNDP2, CNNM1, CNTNAP1, CNTNAP2, COA3, COA4, COA6, COA7, COG1, COG2, COG4, COG8, COIL, COL27A1, COL2A1, COL5A2, COMMD4, COPG2, COPS6, COPZ1, COQ2, COQ3, COQ5, COQ7, COQ9, CORO2B, CORO7, CORO7-PAM16, COX18, COX19, CP, CPA6, CPLX2, CPSF2, CPSF4L, CRACR2B, CREB3L4, CREBZF, CRIP3, CRIPTO, CRLS1, CRMP1, CRYAA, CRYBG1, CRYBG2, CRYL1, CSF1, CSTF2T, CSTF3, CSTPP1, CTBP2, CTBS, CTDSPL, CTPS2, CTRL, CUEDC2, CWF19L2, CXCL11, CXCL8, CXorf38, CYB561, CYB5A, CYB5R5, CYGB, CYP19A1, CYP1A1, CYP21A2, CYP24A1, CYP27B1, CYP2R1, CYP2W1, CYP3A43, CYP3A7, CYP3A7-CYP3A51P, CYP4F2, CYP4V2 (PMID 28818685)
- CYP7A1, CYP8B1, CYREN, CYSRT1, DAB2, DACT2, DARS1, DBH, DBNDD1, DBNDD2, DBNL, DCAF17, DCDC2, DCLK1, DCLRE1A, DCLRE1C, DCP1B, DCPS, DCTPP1, DDB2, DDC, DDX17, DDX21, DDX28, DDX31, DDX39B, DDX42, DDX52, DDX55, DDX56, DECR1, DENND3, DENND4B, DERA, DET1, DGAT2, DGAT2L7P, DGKG, DGKK, DGLUCY, DHFR, DHFR2, DHODH, DHRS1, DHRS12, DHRS13, DHRS3, DHRS4L1, DHRS4L2, DHX32, DHX33, DHX37, DHX58, DICER1, DIDO1, DIMT1, DIO1, DIPK1B, DIRAS1, DIS3L, DKC1, DKK1, DKK4, DLG3, DLL1, DLX4, DMAC1, DMGDH, DMKN, DMTN, DNAAF10, DNAAF19, DNAAF2, DNAH10, DNAH17, DNAJA3, DNAJB13, DNAJB5, DNAJC11, DNAJC13, DNAJC14, DNAJC17, DNAJC28, DNAJC30, DNASE1, DNASE1L3, DNMT3A, DNMT3L, DNPEP, DNPH1, DOCK8-AS1, DOLK, DONSON, DOP1A, DPCD, DPH2, DPM3, DPY19L3, DPYS, DQX1, DRC12, DRC7, DRC9, DSC2, DSN1, DTD2, DTL, DTWD1, DTWD2, DTX3L, DTYMK, DUS2, DUSP3, DUSP9, DUT, DYNC2I2, DYNC2LI1, DYSF, DZIP1L, DZIP3, E2F1, E2F2, E2F5, E2F8, EARS2, EBPL, ECH1, EDA2R, EDARADD, EDN1, EEF1E1, EEF2KMT, EEFSEC, EFNA2, EGFR, EHHADH, EHMT2, EID2, EID2B, EIF2AK4, EIF5A, ELAPOR1, ELOVL2, ELOVL6, ELP1, EMG1, EMID1, EMX1, ENG, ENO1 (PMID 28818685)
- ENO2, ENO3, ENOSF1, ENPP3, ENTPD5, EPB41L4A, EPHA1, EPHX2, EPM2A, EPM2AIP1, EPN3, EPO, EPS8L2, ERAP2, ERBB2, ERGIC1, ERI2, ERLIN1, ERLIN2, ERN2, ESCO2, ESPN, ESRP2, ETAA1, ETFB, ETFRF1, EVA1A, EXOC3-AS1, EXOC3L4, EXOSC2, EXOSC3, EXOSC5, EXOSC8, EXOSC9, EZH1, F11, F12, F13B, F7, FABP1, FABP5, FADS1, FADS2, FAH, FAHD1, FAM110C, FAM111B, FAM114A1, TIMCC, FAM13C, FAM151A, FAM156A, FAM156B, FAM169A, FAM171A1, ZBED11, FAM20C, MIMS2, FAM216A, FAM3B, FAM47E-STBD1, RIPOR3, SACK1H, FAM86B1, FAM86B2, FAM86C1P, FAM8A1, FAN1, FANCA, FANCD2, FANCF, FANCI, FARSA, FARSB, FAS, FASTKD2, FASTKD3, FAT2, FBXL21P, FBXL6, FBXO17, FBXO22, FBXO36, FBXO4, FBXO41, FBXO5, FBXW8, FCHO2, FCSK, FDXACB1, FDXR, FECH, FERMT1, FERRY3, FES, FETUB, FGA, FGF11, FGG, FGGY, FHOD1, FIBCD1, FIGN, FIGNL2, FJX1, FKBP7, FLOT2, FLRT2, FMO5, FMOD, FNDC8, FOSL1, FOXA2, FOXD4L5, FOXJ1, FOXQ1, FPGS, FPGT, FRAT1, FREM1, FRG2B, FRMD8, FRMPD2, FSAF1, FSIP2, FTSJ1, FUT1, FUT4, FUT6, FXN, FXYD1, FYB2, FYCO1, FZD4, FZD5, GALE, GALK1, GALNT4, GALNT6, GALT, GAMT, GAPDHS, GAREM2, GARNL3, GAS2, GASK1B, GATD3, GATM, GBP1, GCHFR (PMID 28818685)
- GCKR, GCNT4, GCSH, GDA, GDF7, GDPD3, GDPGP1, GEMIN4, GEMIN5, GEN1, GGT6, GIN1, GINS1, GINS2, GINS4, GJB1, GJC1, GJC2, GJD3, GK, GLB1L, GLIPR1, GLS2, GLT8D1, GNAI1, GNAZ, GNB1L, GNB3, GNG4, GNG5, GNL3, GNMT, GNPDA1, GP2, GPALPP1, GPAM, GPANK1, GPATCH4, GPC2, GPD1, GPER1, GPN1, GPNMB, GPR135, GPR162, GPT, GPX7, GRAP, GRAPL, GREB1L, GRIK5, GRTP1, GSAP, GSTA1, GSTA2, GSTA4, GSTA5, GSTM4, GSTO1, GSTO2, GTF2H2, GTF2H3, GTF2IRD1, GTF3C6, GTPBP10, GTPBP3, GTPBP4, GUF1, GYG2, GZMM, H1-0, H2BC13, H2BC3, H3C2, H3C7, H4C3, HACD1, HAMP, HAUS5, HAUS7, HAVCR1, HBQ1, HCAR2, HCAR3, HDDC3, HDGF, HDHD2, HDHD3, HEATR1, HEATR3, HEATR6, HECTD2, HELLS, HEMK1, HEPACAM, HEPN1, HERC6, HES4, HEXIM2, HEY1, HGFAC, HGH1, HIBADH, HIF1A, HILPDA, HIP1, HK2, HLCS, HLF, HMBS, HMGA2, HMGCS2, HMOX1, HNF1A, HNF1B, HNF4A, HNMT, HNRNPA2B1, HNRNPA3, HNRNPCL1, HNRNPCL2, HNRNPD, HNRNPH2, HOGA1, HOMEZ, HP, HPR, HPS6, HR, HS3ST5, HSD11B2, HSD17B1, HSD17B4, HSD17B8, HSD3B7, HSF2BP, HSPA12B, HSPA9, HSPB8, HSPE1, HSPE1-MOB4, HUNK, HYLS1, HYPK, IARS1, ICAM2, ICOSLG, IDE, IDI2, IDUA (PMID 28818685)
- IFI35, IFIT1, IFIT5, IFNLR1, IFRD2, IFT140, IFT25, IFT70A, IFT70B, IFT81, IFT88, IFTAP, IGDCC3, IGF2BP1, IGF2BP3, IGFALS, IGFBP7, IGFLR1, IGSF23, IKBIP, IKBKE, IL11, IL13RA1, IL17B, IL17RE, IL1R2, IL1RN, IL32, IL34, IMP3, IMPA2, INAVA, ING2, ING3, INHA, INHBB, INHBC, INHBE, INO80C, INPP5D, INTS6, IP6K3, IPO11, IPO9, KLHL27, IQCC, IQCK, IQGAP2, IRF2BP1, IRS1, IRS2, IRX3, ISCA2, ISG20, ISM1, ISOC2, ISX, ITGAL, ITGAM, ITGB3BP, ITIH1, ITPA, ITPRIPL1, ITPRIPL2, IVD, IVNS1ABP, JAG2, JAGN1, JAKMIP2, JMJD4, JMJD7, JMJD7-PLA2G4B, JRK, JRKL, KANK4, KAT2A, KAZALD1, KBTBD6, KBTBD7, KCNAB2, KCNE3, KCNE4, KCNJ10, KCNJ2, KCTD1, KCTD11, KCTD14, KCTD15, KDELR3, KDF1, KDM8, KHDC1, KHK, KIAA1586, KIAA1671, KICS2, KIF12, KIF17, KIF24, KIRREL2, KLB, KLF11, KLF13, KLF15, KLF7, KLF9, KLHDC2, KLHDC7A, KLHL14, KLHL22, KLHL23, KLHL31, KLHL41, KLHL5, KLHL9, KLKB1, KLLN, KNOP1, KNTC1, KRAS, KRCC1, KREMEN2, KRT17, KRT23, KRTAP3-1, KTI12, KYAT3, KYNU, L3HYPDH, L3MBTL2, L3MBTL3, L3MBTL4, LACC1, LACTB2, LAD1, LARS2, LAS1L, LBX2, LCAT, LCE1E, LCMT2, LCN12, LCP1, LDAH, LDHA, LDHD, LDLRAD1, LEAP2, LENG9, LGALS2 (PMID 28818685)
- LGALSL, LGR5, LHX2, LIAT1, LIF, LIG4, LIME1, LIN52, LIN7A, LIN9, LINC02897, LINC03040, LIPT2, LMBRD2, LMLN, LMNB1, LONP1, LONRF1, LOX, LOXL4, LPAR6, LPGAT1, LRFN1, LRP8, LRRC20, LRRC24, LRRC25, LRRC27, LRRC3, LRRC40, LRRC45, LRRC61, LRRCC1, LRRK1, LRRN4, LSM6, LTBP2, LTV1, LY6D, LY6G5B, LY9, LYPD2, LYSET, LZTS2, MACROH2A2, MAG, MAGEF1, MAGOHB, MAL2, MAMDC4, MAN2C1, MANEAL, MAOB, MAP2K6, MAP3K1, MAPK13, MAPK7, MAPKAPK3, MARS2, MASP2, MAST1, MAT1A, MAT2A, MBL2, MBLAC1, MBNL3, MBOAT4, MC1R, MCC, MCCC1, MCCC2, MCEE, MCF2L, MCM10, MCM2, MCM3, MCM4, MCM5, MCM6, MCM7, MCPH1, MCRS1, MDM4, MDN1, MECR, MED11, MED7, MEI1, METAP1D, METTL1, METTL18, METTL21A, METTL27, METTL3, METTL8, MFSD2B, MGAT2, MGST1, MICOS10, MICU2, MICU3, MIEF2, MIPEP, MIR1915HG, MISP, MITD1, MIX23, MKKS, MLH3, MLKL, MLLT6, MLXIPL, MLYCD, MMAA, MMACHC, MMP24, MOAP1, MOCS3, MOGAT1, MOGAT2, MOGAT3, MORN1, MPDU1, MPHOSPH10, MPI, MPL, MPP3, MPP7, MPV17, MPV17L, MR1, MRAS, MRM1, MROH8, MRPL1, MRPL12, MRPL13, MRPL17, MRPL19, MRPL20, MRPL24, MRPL3, MRPL36, MRPL39, MRPL47, MRPL50, MRPL52, MRPL55, MRPL57, MRPS15 (PMID 28818685)
- MRPS17, MRPS23, MRPS25, MRPS27, MRPS33, MRPS7, MRTFB, MRTO4, MSH2, MSH5, MSH6, MSRB2, MSRB3, MT1F, MTAP, MTCH2, MTERF3, MTFMT, MTFP1, MTFR2, MTHFD1, MTHFD1L, MTMR1, MTNAP1, MTR, MUTYH, MVB12B, MX2, MYBBP1A, MYBPHL, MYC, MYCBP, MYD88, MYEOV, MYG1, MYH15, MYH3, MYL5, MYL9, MYLK, MYO10, MYO19, MYO1G, MYO5C, MYOF, MYOM1, MYOM3, N4BP2, EEF1AKMT1, NAA15, NAALAD2, NADK2, NAGS, NANOG, NANOS1, NAP1L2, NAP1L5, NAPEPLD, NAT8, ASPNAT, NAXE, NCBP1, NCF2, NCMAP, NCR3LG1, NCS1, NDUFAF8, NDUFB1, NDUFB3, NDUFB5, NDUFC1, NDUFC2, NDUFS2, NEB, NECAB3, NECTIN3, NECTIN4, NEIL3, NEK11, NEK6, NEMP2, NES, NEU3, NEU4, NEURL2, NFATC2, NFE2, NFE2L3, NFIC, NFU1, NGEF, NHLRC1, NHLRC2, NHSL3, NICN1, NIFK, NINJ2, NIP7, NIPSNAP1, NIPSNAP2, NIPSNAP3A, NIT2, NKD2, NLE1, NLN, NLRC5, NLRX1, NME1, NME3, NME6, NMNAT3, NMRAL1, NOC3L, NOL11, NOL4L, NOL6, NOM1, NOPCHAP1, NOSTRIN, NOTCH4, NPFF, NPHP3, NPPA, NPR2, NQO1, NR1D1, NR1H4, NR1I2, NR1I3, NR2C2AP, NR2F6, NR3C1, NR4A2, NRCAM, NRDE2, NREP, NRG4, NRIP1, NRL, NRP1, NRSN2, NSL1, NSMCE1, NSMCE4A, NSUN6, NTAQ1, NTHL1, NTN4, NTPCR, NUBP1 (PMID 28818685)
- NUDT13, NUDT18, NUDT3, NUDT4, NUDT6, NUDT7, NUDT8, NUFIP1, NUP107, NUP155, NUP205, NUP210, NUP88, NXT1, OAF, OAS3, OBSL1, OCRL, ODAM, OGA, OGFOD1, OGFR, OLFML3, OMP, ONECUT1, OPA3, OPLAH, OPN1SW, ORAI2, ORC1, ORC3, ORC5, ORMDL2, OSBPL7, OSCP1, OSGEPL1, OSMR, OTOA, OTUB2, OTUD6B, OVOL2, OXLD1, OXSM, P2RY2, P2RY6, P2RY8, P3H4, PAAF1, PABIR1, PACSIN3, PAFAH1B3, PAGR1, PAH, PAICS, PAK1IP1, PALB2, PALMD, PAM16, PANK1, PAOX, PAQR4, PAQR5, PAQR8, PAQR9, PARD6A, PARL, PARP14, PARP9, PARS2, PAX8, PBLD, PCCB, PCDH9, PCDHA7, PCDHB13, PCED1A, PCED1B, PCID2, PCIF1, PCK2, PCYT1B, PDCD2L, PDE5A, PDE9A, PDF, PDGFB, PDGFRL, PDK1, PDK2, PDP2, PDSS1, PDZD7, PDZK1, PDZRN3, PER3, PET117, PEX10, PFAS, PFDN6, PFKFB1, PFN2, PGAM4, PGAP1, PGAP3, PGBD4, PGGHG, PGGT1B, PGM1, PGRMC2, PHETA1, PHF11, PHF19, PHF23, PHF6, PHLDA1, PHLDA3, PHLDB2, PHOSPHO2, PHOSPHO2-KLHL23, PHYHD1, PHYHIPL, PI4K2B, PIDD1, PIERCE1, PIGC, PIGM, PIGW, PIGX, PIGZ, PIK3AP1, PIPOX, PIR, PITX1-AS1, PKD1L2, PKD2, PKLR, PKP3, PLA2G3, PLA2G4B, PLA2G4F, PLAC1, PLAC8, PLAT, PLCH1, PLCH2, PLD6, PLEKHA2, PLEKHA7, PLEKHG3, PLEKHG4 (PMID 28818685)
- PLEKHG5, PLEKHG6, PLEKHJ1, PLEKHN1, PLG, PLGRKT, PLPP6, PLXNC1, PMF1, PMF1-BGLAP, PMFBP1, PMM2, PMP2, PMS1, PMVK, PNMA6A, PNMA8A, PNO1, PNPLA3, PNPO, PNPT1, POC1B-GALNT4, POGLUT3, POLA1, POLA2, POLD1, POLE2, POLI, POLQ, POLR1B, POLR1G, POLR3K, POP1, POP5, POU2AF3, PPA2, PPAN, PPAN-P2RY11, PPARA, PPCS, PPFIA2, PPIF, PPIL1, PPM1F, PPP1R3G, PPP2R2C, PPRC1, PRDM11, PRDM12, PRDM15, PRDM16, PRELID3A, PRIM1, PRIMA1, PRKAR1B, PRKDC, PRLR, PRMT5, PRMT6, PRODH2, PROM1, PRORP, PROSER3, PROX1, PRP4K, PRPS1, PRPS1L1, PRR13, PRR15, PRR15L, PRR3, PRR7, PRSS8, PRUNE1, PSAPL1, PSMA5, PSMB10, PSMC3, PSMD5, PSMG1, PSMG4, PSRC1, PTAR1, PTCD2, PTCD3, PTCHD4, PTGDR2, PTGER4, PTGES2, PTGES3L-AARSD1, PTGR1, PTGR2, PTGR3, PTK2B, PTP4A3, PTRH1, PUDP, PUM3, PURB, PUS1, PUS7, PUS7L, PWWP2B, PXDC1, PXMP2, PXYLP1, PYCARD, PYCR1, PYCR2, PYCR3, PYGO2, PYM1, QPRT, QTRT1, RAB11FIP4, RAB24, RAB26, RAB29, RAB42, RABEPK, RABL2A, RABL2B, RABL3, RAD51, RAD51AP1, RAD51B, RAD51C, RAI1, RAI14, RAMP2, RANBP1, RANBP6, RAP2C, RAPGEFL1, RAPSN, RASL10B, RASL12, RASSF2, RASSF4, RASSF7, RBBP9, RBKS, RBL2, RBM12, RBM12B, RBM15B, RBM23, RBM43, RBP5, RBX1 (PMID 28818685)
- RCAN1, RCCD1, RDM1, RELL2, RENBP, REV1, REXO5, RFC2, RFLNA, RFT1, RFTN1, RFXAP, RGL1, RGN, RGS14, RGS19, RGS20, RHBDF2, RHBDL2, RHEX, RHOB, RHOBTB1, RHOBTB3, RHOQ, RIBC2, RIF1, RIMKLB, RIMS3, RIN2, RIN3, RINL, RIPPLY1, RIPPLY3, RMI1, RMI2, RNASE2, RNASE4, RNASEH2A, RND2, RNF145, RNF152, RNF170, RNF207, RNF208, RNF213, RNF215, RNF43, RORC, RPA3, RPGRIP1L, RPS27L, RPS6KA3, RPS6KL1, RPUSD3, RRAGA, RRM1, RRP12, RRP15, RRP9, RRS1, RSBN1L, RTEL1, RTL10, RTN4IP1, RTN4RL1, RTN4RL2, RUFY2, RUNDC1, RUSF1, RUVBL1, RWDD2B, RYR3, S100A10, SAA2-SAA4, SAA4, SALL1, SALL2, SAMD1, SAMD10, SAMD15, SAMD9, SARDH, SARM1, SARS2, SASS6, SCAF8, SCAMP5, SCARA3, SCFD1, SCG5, SCGN, SCMH1, SCN1A, SCN1B, SCN2B, SCN9A, SCNN1D, SCO2, SDHAF1, SDHAF3, SDHAF4, SEC14L4, SEC16B, SEC61G, SECTM1, SELENOH, SEMA3A, SEMA4G, SERF2, SERPINA10, SERPINA12, SERPINA4, SERPINA7, SERPINB6, SFN, SFR1, SFRP4, SFT2D3, SFXN2, SFXN4, SFXN5, SGK2, SH2D3A, SH3BP2, SH3BP4, SH3TC2, SH3YL1, SHFL, SHH, SHMT1, SHROOM4, SIAH1, SIRT3, SIRT5, SIT1, SIVA1, SIX5, SKIDA1, SKP2, SLA2, SLC11A2, SLC12A3, SLC15A1, SLC16A6, SLC17A2, SLC17A9, SLC18B1, SLC19A1, SLC19A3, SLC20A1 (PMID 28818685)
- SLC20A2, SLC22A31, SLC22A5, SLC22A7, SLC22A9, SLC24A1, SLC25A10, SLC25A13, SLC25A15, SLC25A20, SLC25A21, SLC25A43, SLC26A1, SLC26A2, SLC27A3, SLC28A1, SLC29A4, SLC2A10, SLC2A14, SLC2A2, SLC2A3, SLC2A4, SLC2A6, SLC2A9, SLC35B4, SLC35D4, SLC35G1, SLC37A2, SLC37A4, SLC38A4, SLC44A4, SLC44A5, SLC46A1, SLC47A1, SLC48A1, SLC51A, SLC5A11, SLC5A2, SLC5A9, SLC67A1, SLC6A14, SLC6A4, SLC6A9, SLC7A6, SLC9A8, SLCO2B1, SLX4, SMARCD3, SMCO4, SMCR8, SMIM1, SMIM24, SMIM8, SMLR1, SMTNL2, SMUG1, SMYD5, SNORC, SNRNP25, SNRNP35, SNRNP40, SNRPE, SNX21, SNX22, SNX33, SOAT2, SOCS2, SOCS6, SON, SORBS2, SORBS3, SORCS2, SOWAHA, SOWAHB, SOWAHD, SOX12, SOX18, SOX2, SP1, SP5, SPA17, SPAG4, SPAG7, SPAG8, SPATA18, SPATA21, SPATA24, SPATA25, SPATA31H1, SPATA6L, SPC24, SPG11, SPICE1, SPMIP5, SPP1, SPRY1, SPRYD4, SPSB2, SPTBN2, SPTLC3, SRBD1, SRM, SRP9, SRPX2, SRR, SRSF2, SRSF5, SRSF7, SRSF8, SRY, SSC4D, SSTR5, ST14, ST3GAL6, ST7L, STAMBPL1, STAT6, STBD1, STEAP3, STK39, STKLD1, STMN3, STX1B, STX4, STYXL1, SUCLG2, SUGCT, SULT1C2, SULT1E1, SULT2A1, SURF6, SWSAP1, SYCP3, SYDE1, SYMPK, SYNC, SYNE3, SYNE4, SYT15, SYT8, SYTL1, TAB1, TAB3, TADA1, TADA2A, TAF1A, TAF7, TAGLN, TAGLN2, TAGLN3 (PMID 28818685)
- TAMALIN, TANGO6, TARBP1, TASOR, TBC1D30, TBC1D8B, TBKBP1, TBX15, TBX21, TBXAS1, TCAP, TCEA3, TCERG1, TCF7L1, TCIM, TCP10L, TCP10L2, TCTN2, TDP1, TDRD7, TDRKH, TEAD2, TEDC1, TEDC2, TEFM, TERT, TEX15, TEX19, TEX56P, TFAP2E, TFAP4, TFB1M, TFCP2L1, TFEB, TGIF2, TGM5, THAP7, THAP8, THEM6, THNSL1, THOC2, THOC6, THOC7, THPO, THUMPD3, TIA1, TICAM1, TIFA, TIGD1, TIGD2, TIGD5, TIMELESS, TIMM10B, TIMM17B, TIMM8A, TIPIN, TJP3, TK1, TKFC, TLCD3A, TM4SF4, TM7SF2, TMA16, TMC7, TMCO4, TMCO6, TMED6, TMEFF1, TMEM102, TMEM117, TMEM121, TMEM126A, TMEM126B, TMEM141, TMEM143, TMEM144, TMEM177, TMEM184A, TMEM185B, TMEM186, TMEM187, TMEM200A, TMEM203, TMEM205, TMEM218, TMEM220, TMEM223, TMEM231, TMEM253, TMEM254, TMEM255A, TMEM37, TMEM45A, TMEM45B, TMEM53, TMEM74B, TMEM97, TMSB4Y, TMTC4, TNFAIP3, TNFAIP8, TIPE1, TIPE3, TNFRSF14, TNFRSF19, TNFRSF25, TNFSF10, TNFSF4, CNOT12, TNNC1, TNNC2, TNNI1, TNNI2, TNS4, TOE1, TOMM40, TOMM40L, TOMM5, TONSL, TOP6BL, TOR3A, TOX3, TP53RK, TP63, TP73, TPCN1, TPM4, TRA2A, TRAF1, TRAM1L1, TRAP1, TRDMT1, TRIAP1, TRIB3, TRIL, TRIM10, TRIM14, TRIM22, TRIM35, TRIM45, TRIM47, TRIM56, TRIM65, TRIM66, TRIP13, TRMT10A, TRMT10C, TRMT13, TRMT2B, TRMT6 (PMID 28818685)
- TRMT61B, TRNT1, TRPT1, TRUB1, TSACC, TSEN2, TSKU, TSPEAR, TSPYL4, TSR1, TSTD3P, TTBK1, TTC31, TTC39C, TTC6, TTF2, TTLL12, TTPA, TTPAL, TUB, TUBA1A, TUBA1B, TUBA8, TUBB, TUBB1, TUBGCP3, TVP23A, TXNRD2, TXNRD3, TYMS, TYMSOS, TYW2, UAP1L1, UBA3, UBA7, UBALD1, UBD, UBE2G2, UBE2L6, UBE2NL, UBE2Q2, UBE2T, UBOX5, UBQLN2, UBXN11, UBXN8, UCHL5, UCK2, UCP2, UFSP1, UGT2B10, UGT2B11, UGT2B28, UGT2B4, UGT2B7, UHRF1, UNC13D, UNC5CL, UNC93A, UNC93B1, UNG, UPB1, UPK1A, UPK3A, UQCC1, UQCC2, UQCR10, UQCRQ, URB2, USP18, USP27X, USP30, USP40, USP41P, UTP15, UTP18, UTP20, UTP25, UTP3, UTP4, VAMP5, VARS1, VASH2, VAV3, VEGFB, VIL1, VILL, VMAC, VPS11, VPS25, VPS52, VPS9D1, VRK1, VSNL1, VWCE, WARS1, WDCP, WDHD1, WDR18, WDR4, WDR43, WDR46, WDR5B, WDR6, WDR72, WDR73, WDR76, WDR77, WDR81, WDR90, WNK2, WWC1, XAF1, XBP1, XPO5, XRCC2, ATP23, XYLB, XYLT1, YAE1, YDJC, YIF1A, YY2, ZBED10P, ZBED3, ZBED5, ZBTB12, ZBTB14, ZBTB2, ZBTB22, ZBTB26, ZBTB3, ZBTB33, ZBTB4, ZBTB42, ZBTB47, ZBTB7B, ZBTB8A, TSLIG1, ZC3H12D, ZCCHC10, ZCCHC2, ZCCHC3, ZDHHC13, ZFAT, ZFC3H1, ZFHX4, ZFP1, ZFP62, ZFP90 (PMID 28818685)
- ZFTA, ZG16, ZHX2, ZKSCAN7, ZMAT3, ZNF114, ZNF117, ZNF12, ZNF132, ZNF133, ZNF17, ZNF180, ZNF181, ZNF189, ZNF19, ZNF219, ZNF22, ZNF221, ZNF226, ZNF233, ZNF234, ZNF24, ZNF251, ZNF26, ZNF260, ZNF268, ZNF281, ZNF283, ZNF285, ZNF300, ZNF318, ZNF324B, ZNF331, ZNF334, ZNF335, ZNF33A, ZNF33B, ZNF343, ZNF347, ZNF362, ZNF367, ZNF385B, ZNF395, ZNF396, ZNF41, ZNF414, ZNF417, ZNF444, ZNF48, ZNF485, ZNF500, ZNF512, ZNF514, ZNF517, ZNF526, ZNF546, ZNF552, ZNF559, ZNF561, ZNF561-AS1, ZNF562, ZNF572, ZNF576, ZNF579, ZNF583, ZNF584, ZNF587, ZNF587B, ZNF589, ZNF593, ZNF594, ZNF605, ZNF614, ZNF620, ZNF624, ZNF629, ZNF639, ZNF649, ZNF688, ZNF689, ZNF696, ZNF710, ZNF711, ZNF747, ZNF76, ZNF764, ZNF768, ZNF770, ZNF772, ZNF780A, ZNF780B, ZNF784, ZNF792, ZNF814, ZNF816-ZNF321P, ZNF821, ZNF827, ZNF830, ZNF839, ZNF84, ZNF860, ZNF875, ZNHIT2, ZRANB3, ZSCAN16, ZSCAN26, ZSCAN30, ZSCAN31, ZSCAN4, ZSWIM1, ZSWIM7, ZWINT (PMID 28818685)
